# prazosin
Type: synthetic organic, approved drug

Targets:
α1A-adrenoceptor [ADRA1A] (antagonist, inverse agonist; pKi 9.0-9.9; human; PMID 9249248, 7651358, 9490024, 10369480, 10334511, 32608144)
α1A-adrenoceptor [Adra1a] (antagonist, inverse agonist; pKi 9.5; rat; PMID 11331292)
α1B-adrenoceptor [ADRA1B] (antagonist, inverse agonist; pKi 8.7-9.9; human; PMID 9249248, 7651358, 10369480, 32608144)
α1D-adrenoceptor [ADRA1D] (antagonist, inverse agonist; pKi 9.1-10.2; human; PMID 9249248, 7651358, 10369480, 32608144)
α2A-adrenoceptor [ADRA2A] (antagonist; pKi 5.3-6.5; human; PMID 1353247, 7908642, 35224877)
α2B-adrenoceptor [ADRA2B] (antagonist; pKi 6.2-7.5; human; PMID 7996470, 1353247, 7908642, 35224877)
α2C-adrenoceptor [ADRA2C] (antagonist, selective; pKi 6.5-8.0; human; PMID 7996470, 1353247, 7908642, 35224877)